# T-box(Thr) regulon

Organism: Macrococcus caseolyticus JCSC5402
Source: RegPrecise 3
Regulator type: RNA regulatory element
Size: 1 genes in 1 operons
Method: comparative genomics reconstruction; positions are relative to the first gene's start codon

Regulated operons:
- thrS. Element: TATGAATAACATCAT... at -250 (score 93.7). Genes: thrS (MCCL_1347): Threonyl-tRNA synthetase (EC 6.1.1.3).

Biological process: Amino acid metabolism
Effector: Thr-tRNA
Regulator family: RF00230
Regulog: T-box(Thr) - Staphylococcaceae
